L-tryptophan biosynthesis in Methylorubrum extorquens (strain CM4 / NCIMB 13688) (Methylobacterium extorquens)

Class: Amino-acid biosynthesis

Sub-pathway: L-tryptophan from chorismate
Step 2 of 5: Anthranilate phosphoribosyltransferase, gene trpD (Mchl_5134), UniProt B7KUV9, EC 2.4.2.18
  N-(5-phospho-beta-D-ribosyl)anthranilate + diphosphate = 5-phospho-alpha-D-ribose 1-diphosphate + anthranilate [RHEA:11768]
  Cofactors: Mg(2+)
  Function: Catalyzes the transfer of the phosphoribosyl group of 5-phosphorylribose-1-pyrophosphate (PRPP) to anthranilate to yield N-(5'-phosphoribosyl)-anthranilate (PRA).
  Evidence for the pathway: by sequence model
Step 5 of 5: Tryptophan synthase alpha chain, gene trpA (Mchl_4910), UniProt B7KSK7, EC 4.2.1.20
  (1S,2R)-1-C-(indol-3-yl)glycerol 3-phosphate + L-serine = D-glyceraldehyde 3-phosphate + L-tryptophan + H2O [RHEA:10532]
  Evidence for the pathway: by sequence model
Step 5 of 5: Tryptophan synthase beta chain, gene trpB (Mchl_0118), UniProt B7L1H4, EC 4.2.1.20
  (1S,2R)-1-C-(indol-3-yl)glycerol 3-phosphate + L-serine = D-glyceraldehyde 3-phosphate + L-tryptophan + H2O [RHEA:10532]
  Cofactors: pyridoxal 5'-phosphate
  Function: The beta subunit is responsible for the synthesis of L-tryptophan from indole and L-serine.
  Evidence for the pathway: by sequence model
